Delphinidin-3-(p-coumaroyl)-rutinoside-5-glucoside <=> Malvidin-3-(p-coumaroyl)-rutinoside-5-glucoside
KEGG reaction R07907

## Equation
Delphinidin-3-(p-coumaroyl)-rutinoside-5-glucoside <=> Malvidin-3-(p-coumaroyl)-rutinoside-5-glucoside

## Compounds
- Delphinidin-3-(p-coumaroyl)-rutinoside-5-glucoside (C16294, C42H47O23)
- Malvidin-3-(p-coumaroyl)-rutinoside-5-glucoside (C16296, C44H51O23)

## Substrate-product pairs
- Delphinidin-3-(p-coumaroyl)-rutinoside-5-glucoside / Malvidin-3-(p-coumaroyl)-rutinoside-5-glucoside (RC01558)

## Pathways
- Anthocyanin biosynthesis (map00942)

## Enzymes
- (EC 2.1.1.-)

## Comment
- anthocyanin 3',5'-methyltransferase
